Relations of Homo sapiens PTPRA in NCI Pathway Interaction Database, through Pathway Commons
These relations were computed from reaction records, so a cited paper may support only one of the underlying steps.

PTPRA changes the state of INS [PMID 1321126, 1599438, 8244979, 10066179, 11579209].
PTPRA controls phosphorylation of INSR [PMID 1321126, 1599438, 8244979, 10066179, 11579209].
PTPRA controls transport of INSR [PMID 1321126, 1599438, 8244979, 10066179, 11579209].